Organism: Homo sapiens
Source: DisGeNet, disease

Members (18):
AGER, AGT, AHR, ANGPT1, CDKN1A, CREM, CSF3, EDN1, F2, MAPK1, MAPK3, MT-ATP6, NPY, PTEN, PTGS1, RLN1, SIRT1, TRPC6

Category: Hypertrophy